Nitisinone Drug Metabolism Action Pathway (SMP0142806, PW144474)

Organism: Homo sapiens
Category: Drug Action

Compounds and other labels in the diagram
Nitisinone